Possible Homo sapiens genes, matched automatically to the figure's text: C2

Caption: Multiple oxidative modifications in the astaxanthin 189 biosynthetic pathway involving two αKG-dependent NHFe enzymes: CtrZ and CrtW. CrtZ hydroxylates either the 3 or 3′ position of the β-ionone ring, while CrtW oxidizes methylene to keto groups at the 4 or 4′ position of the β-ionone ring.
Paper: Recent Examples of α-Ketoglutarate-Dependent Mononuclear Non-Haem Iron Enzymes in Natural Product Biosyntheses. Shu-Shan Gao, et al. Nat Prod Rep. 2018 Aug 15;35(8):792-837. PMC6093783, F21
Pathway figure: Multiple oxidative modifications in the astaxanthin 189 biosynthetic pathway involving two AKG-dependent NHFe enzymes: CtrZ and CrtW
